Category: Extravasation of Contrast Media
Organism: Homo sapiens
Source: DisGeNet, disease

Members (6):
- AMN, BDKRB2, IL1RN, KNG1, NR1H4, TAC1